Relations of Homo sapiens OR11H6 in Comparative Toxicogenomics Database, through Pathway Commons
This database curates links between chemicals and genes. Its gene-to-gene pairs are inferred by rule, often only because both genes are linked to the same chemical, so the cited papers may not show a direct effect.

OR11H6 is affected by CGP 52608 [PMID 28238834]; benzo[a]pyrene [PMID 27901495].
OR11H6 is in a complex with RORA.